AIG1 (Androgen-induced gene 1 protein, Q9NVV5), Homo sapiens
============================================================

Lipid metabolism enzyme curated in SwissLipids (SLP:000001682). Curated reactions: 12.

- 1 Hexadecanoyl-9-hydroxyoctadecanoate ester + 1 H2O => 1 H+ + 1 hexadecanoate + 1 9-hydroxy-octadecanoate [RHEA:52053]
- 1 12-hexadecanoyloxy-octadecanoate + 1 H2O => 1 H+ + 1 hexadecanoate + 1 12-hydroxyoctadecanoate [RHEA:52057]
- 1 9-(9Z-hexadecenoyloxy)-octadecanoate + 1 H2O => 1 (9Z)-hexadecenoate + 1 9-hydroxy-octadecanoate + 1 H+ [RHEA:52069]
- 1 12-(9Z-hexadecenoyloxy)-octadecanoate + 1 H2O => 1 12-hydroxyoctadecanoate + 1 H+ + 1 (9Z)-hexadecenoate [RHEA:52073]
- 1 H2O + 1 13-(9Z-hexadecenoyloxy)-octadecanoate => 1 (9Z)-hexadecenoate + 1 13-hydroxy-octadecanoate + 1 H+ [RHEA:52077]
- 1 H2O + 1 12-octadecanoyloxy-octadecanoate => 1 H+ + 1 octadecanoate + 1 12-hydroxyoctadecanoate [RHEA:52081]
- 1 H2O + 1 13-octadecanoyloxy-octadecanoate => 1 13-hydroxy-octadecanoate + 1 H+ + 1 octadecanoate [RHEA:52085]
- 1 H2O + 1 9-(9Z-octadecenoyloxy)-octadecanoate => 1 H+ + 1 (9Z)-octadecenoate + 1 9-hydroxy-octadecanoate [RHEA:52049]
- 1 12-(9Z-octadecenoyloxy)-octadecanoate + 1 H2O => 1 H+ + 1 (9Z)-octadecenoate + 1 12-hydroxyoctadecanoate [RHEA:52061]
- 1 H2O + 1 13-(9Z-octadecenoyloxy)-octadecanoate => 1 (9Z)-octadecenoate + 1 H+ + 1 13-hydroxy-octadecanoate [RHEA:52065]
- 1 H2O + 1 5-(9Z-hexadecenoyloxy)-octadecanoate => 1 (9Z)-hexadecenoate + 1 5-hydroxy-octadecanoate + 1 H+ [RHEA:52093]
- 1 H2O + 1 9-octadecanoyloxy-octadecanoate => 1 H+ + 1 octadecanoate + 1 9-hydroxy-octadecanoate [RHEA:52097]